# Atad3 (ATPase family, AAA domain containing 3A)

Organism: Mus musculus
Source: PhosphoSitePlus regulatory sites

Modified sites with a known effect (1):
- K134 acetylation: ARAQYQDkLARQRYE | domain ATAD3_N | function: molecular association, regulation; activity, inhibited | protein binding: ATAD3A (disrupted) | note: dimerization of ATAD3A is promoted by deacetylation of ATAD3A and Drp1-mediated mitochondrial fragmentation | PMID 30914652

Protein type: Mitochondrial
UniProt: Q925I1
